Enzyme: methionine decarboxylase
EC 4.1.1.57
Class: Lyases > Carbon-carbon lyases > Carboxy-lyases
Systematic name: L-methionine carboxy-lyase [3-(methylsulfanyl)propanamine-forming]
Also called: L-methionine decarboxylase; L-methionine carboxy-lyase; L-methionine carboxy-lyase (3-methylthiopropanamine-forming); mdc (gene name)

## Reaction
L-methionine = 3-(methylsulfanyl)propanamine + CO2

## Reactions in KEGG
L-Methionine <=> 3-Methylthiopropanamine + CO2 (R00656)

## Substrates
L-methionine

## Products
3-(methylsulfanyl)propanamine; CO2

## Comment
A pyridoxal 5'-phosphate enzyme, identified in bacteria of the Streptomyces genus, the fern Dryopteris filix-mas, and the marine dinoflagellate Crypthecodinium cohnii. The expressed enzyme also has activity with L-2-aminohexanoate (L-norleucine) [5].

## History
EC 4.1.1.57 created 1972

## References
Hagino H and Nakayama K. Amino acid metabolism in microorganisms. Part IV. L-Methionine decarboxylase produced by Streptomyces strain. Agric Biol Chem 32:727-733 (1968)
Misono H et al. Purification and properties of L-methionine decarboxylase of Streptomyces sp. Bull Inst Chem Res, Kyoto Univ 58:323-333 (1980)
Stevenson DE et al. L-methionine decarboxylase from Dryopteris filix-mas: purification, characterization, substrate specificity, abortive transamination of the coenzyme, and stereochemical courses of substrate decarboxylation and coenzyme transamination. Biochemistry 29:7631-47 (1990) PMID:2271523
Kitaguchi H et al. Purification and characterization of L-methionine decarboxylase from Crypthecodinium cohnii. Fish Sci 65:613-617 (1999)
Hayashi M et al. Gene cloning, recombinant expression, purification and characterization of l-methionine decarboxylase from Streptomyces sp. 590. J Biochem 161:389-398 (2017) PMID:28003434
Okawa A et al. Structural basis for substrate specificity of l-methionine decarboxylase. Protein Sci 30:663-677 (2021) PMID:33452696
